Caption: A summary of the patient pathway for referrals of patients under the urgent suspected cancer pathway under the NICE NG12 clinical guidelines that were adopted during the COVID‐19 pandemic at a local district general hospital (DGH) in Surrey, UK. For these patients, f‐Hb levels as assessed using the faecal immunochemical test (FIT) were used to triage patients for urgent investigations
Paper: The use of the faecal immunochemical test during the COVID‐19 pandemic to triage urgent colorectal cancer referrals. Faddy Kamel, et al. Colorectal Dis. 2022 Mar 31 ;24(6):727-736. PMC9111478, F1
Pathway figure: Use of the faecal immunochemical test during the COVID‐19 pandemic to triage urgent colorectal cancer referrals
